Organism: Oleidesulfovibrio alaskensis (strain ATCC BAA-1058 / DSM 17464 / G20) (Desulfovibrio alaskensis)

Sub-pathway: UMP from uracil
Step 1 of 1: Uracil phosphoribosyltransferase, gene upp (Dde_1448), UniProt Q311Z9, EC 2.4.2.9
  UMP + diphosphate = 5-phospho-alpha-D-ribose 1-diphosphate + uracil [RHEA:13017]
  Cofactors: Mg(2+)
  Regulation: Allosterically activated by GTP.
  Evidence for the pathway: by sequence model

Pathway: UMP biosynthesis via salvage pathway (pyrimidine metabolism) in Oleidesulfovibrio alaskensis (strain ATCC BAA-1058 / DSM 17464 / G20) (Desulfovibrio alaskensis).
